moomysin biosynthetic gene cluster from Streptomyces cattleya NRRL 8057 = DSM 46488 (MIBiG BGC0001673)

Organism: Streptomyces cattleya NRRL 8057 = DSM 46488 (NCBI taxon 1003195)
Biosynthetic class: ribosomal, RiPP
Locus: NC_017586.1, positions 76815-79729
Annotation: completeness unknown, quality questionable, entry retired (Duplicate of BGC0001539).

Compounds
moomysin: C131H139N33O32, 2686.0264 Da; SMILES C1[C@H](NC(=O)[C@@H](NC(=O)[C@@H](NC(=O)[C@@H](NC(=O)CNC(=O)[C@@H](NC(=O)[C@@H](NC(=O)[C@@H](NC(=O)[C@@H](NC1=O)CO)CC2=CC=C(C=C2)O)CC3=CN=CN3)CC4=CNC5=CC=CC=C54)CC(=O)O)CC6=CC=C(C=C6)O)CC7=CN=CN7)C(=O)N[C@@H](CC8=CNC9=CC=CC=C98)C(=O)N[C@@H](CC1=CN=CN1)C(=O)N[C@@H](CC1=CN=CN1)C(=O)NCC(=O)N[C@@H](CC1=CNC2=CC=CC=C21)C(=O)N[C@@H](CC1=CC=C(C=C1)O)C(=O)NCC(=O)N[C@@H](CC1=CNC2=CC=CC=C21)C(=O)N[C@@H](CC1=CNC2=CC=CC=C21)C(=O)N[C@@H](CC(=O)O)C(=O)N[C@@H](CC(=O)O)C(=O)O; database ids pubchem:124080859

Genes, in cluster order
SCATT_RS37815 (WP_014140851.1; 44 aa, + strand): lasso RiPP family leader peptide-containing protein
SCATT_RS00340 (WP_014140852.1; 605 aa, + strand): asparagine synthase-related protein. predicted role: biosynthetic; domains Asn_synthase
SCATT_RS00345 (WP_014627213.1; 85 aa, + strand): lasso peptide biosynthesis PqqD family chaperone. predicted role: biosynthetic; domains PF05402, Stand_Alone_Lasso_RRE, Lasso_Fused_RRE
SCATT_RS00350 (WP_014140854.1; 143 aa, + strand): lasso peptide biosynthesis B2 protein. predicted role: biosynthetic; domains PF13471

References: PMID 28244986

See also: BGC0001539